# hsa-miR-548bb-5p

Organism: Homo sapiens
Source: miRTarBase
Content: experimentally tested microRNA to target interactions; genes are those of the organism named

Weak evidence from HITS-CLIP, PMID 19536157 (4):
- RYBP (RING1 and YY1 binding protein)
- SDAD1 (SDA1 domain containing 1)
- SETD7 (SET domain containing 7, histone lysine methyltransferase)
- ZBTB37 (zinc finger and BTB domain containing 37)

Weak evidence from HITS-CLIP, PMID 23313552 (5):
SLC43A3, MKI67, PCGF5, ITGB8, AQP3

Weak evidence from HITS-CLIP, PMID 23706177 (1):
- MTHFD1 (methylenetetrahydrofolate dehydrogenase, cyclohydrolase and formyltetrahydrofolate synthetase 1)

Weak evidence from HITS-CLIP, PMID 23824327 (7):
- PRKG2 (protein kinase cGMP-dependent 2)
- EBNA1BP2 (EBNA1 binding protein 2)
- KDM5A (lysine demethylase 5A)
- CTCFL (CCCTC-binding factor like)
- PLEKHG7 (pleckstrin homology and RhoGEF domain containing G7)
- CLDN16 (claudin 16)
- LYRM2 (LYR motif containing 2)

Weak evidence from HITS-CLIP, PMID 24906430 (1):
SMIM15

Weak evidence from HITS-CLIP, PMID 27418678 (3):
- AKAP11 (A-kinase anchoring protein 11)
- MYO18A (myosin XVIIIA)
- ZNF395 (zinc finger protein 395)

Weak evidence from PAR-CLIP, PMID 20371350 (31):
BACH1 BBS10 BMI1 CBX3 CCDC80 CLDN12 COMMD3-BMI1 FOXK1 GRPEL2 HSP90AA1 KHSRP KIAA1586 KIF3A LEPROT MAP2K1 MPZL1 MSANTD4 NHS PLAGL2 PRRC1 RAB8B RCC2 SLC67A2 TBC1D13 THRAP3
TNIP2 VDAC2 YAP1 ZBTB43 ZNF724 ZWINT

Weak evidence from PAR-CLIP, PMID 21572407 (51):
DR1, SPCS3, GIMAP4, ATP5MC3, ESYT1, MAP2K4, PDE12, HOXA13, RGPD4, HMGN2, MKLN1, PARP15, ANGPTL3, LIPA, GPR27, SPC25, FAM53C, FAM135A, KLF7, KLRC3, ABHD5, PCMTD1, HPRT1, XKR9, CHEK2,
PTBP1, CRNKL1, SIX4, H2BC5, SYNCRIP, KLHL28, RPL7L1, ACSM2B, XIAP, PRELID1, PTP4A1, GPC4, SIK1, UBE2D2, PEX7, KATNAL1, ENPP5, SH3BGRL, UBE2H, METTL8, WBP4, SLC35D4, KPNA1, G3BP1, SLC5A3,
FOXN2

Weak evidence from PAR-CLIP, PMID 22012620 (16):
ARL13B, CCNB1, CSE1L, EFNA5, ETNK1, FRY, GDE1, HMBOX1, IKZF5, PAFAH1B2, PANX1, RAB32, RBM4B, SHISA9, SLC9A4, TMEM41B

Weak evidence from PAR-CLIP, PMID 22100165 (17):
FEM1C, GTF2H5, MCC, MRPS5, NECTIN3, NEK7, PLET1, PRPS1L1, PTCHD1, SAMD8, SEM1, TM6SF1, VLDLR, ZDHHC21, ZNF207, ZNF562, ZNRF2

Weak evidence from PAR-CLIP, PMID 22291592 (1):
ZBTB20

Weak evidence from PAR-CLIP, PMID 23446348 (16):
- ACTN4 (actinin alpha 4)
- ANP32B (acidic nuclear phosphoprotein 32 family member B)
- BRIX1 (biogenesis of ribosomes BRX1)
- CYP20A1 (cytochrome P450 family 20 subfamily A member 1)
- DDIT4 (DNA damage inducible transcript 4)
- GRM5 (glutamate metabotropic receptor 5)
- LRRC55 (leucine rich repeat containing 55)
- MTHFD2 (methylenetetrahydrofolate dehydrogenase (NADP+ dependent) 2, methenyltetrahydrofolate cyclohydrolase)
- NPM3 (nucleophosmin/nucleoplasmin 3)
- POLR1B (RNA polymerase I subunit B)
- RSBN1 (round spermatid basic protein 1)
- TM9SF3 (transmembrane 9 superfamily member 3)
- TRA2B (transformer 2 beta homolog)
- YOD1 (YOD1 deubiquitinase)
- ZNF154 (zinc finger protein 154)
- ZNF711 (ZFX family zinc finger ZNF711)

Weak evidence from PAR-CLIP, PMID 23592263 (20):
- IPMK (inositol polyphosphate multikinase)
- KLHL11 (kelch like family member 11)
- MDFIC (MyoD family inhibitor domain containing)
- ANKEF1 (ankyrin repeat and EF-hand domain containing 1)
- PEG10 (paternally expressed 10)
- ALG9 (ALG9 alpha-1,2-mannosyltransferase)
- CEP120 (centrosomal protein 120)
- AGO2 (argonaute RISC catalytic component 2)
- PHB2 (prohibitin 2)
- SMAD5 (SMAD family member 5)
- GTPBP2 (GTP binding protein 2)
- YWHAE (tyrosine 3-monooxygenase/tryptophan 5-monooxygenase activation protein epsilon)
- MTMR6 (myotubularin related protein 6)
- DDB1 (damage specific DNA binding protein 1)
- ZBTB38 (zinc finger and BTB domain containing 38)
- XRCC6 (X-ray repair cross complementing 6)
- KIF2C (kinesin family member 2C)
- IL6ST (interleukin 6 cytokine family signal transducer)
- ERH (ERH mRNA splicing and mitosis factor)
- FAM3C (FAM3 metabolism regulating signaling molecule C)

Weak evidence from PAR-CLIP, PMID 24398324 (14):
CAPZA1, CDC50B, CDK4, CELSR3, CLIP1, INHBA, PTBP2, SMG1, SPPL2A, SPRYD4, SVOP, TRIM37, UBE2D1, USP53

Weak evidence from PAR-CLIP, PMID 26701625 (6):
NACC2, PKD1, PPP1R18, PTPN1, SDE2, UHMK1

Weak evidence from PAR-CLIP, PMID 27292025 (6):
- CD47 (CD47 molecule)
- CDKL2 (cyclin dependent kinase like 2)
- RBMS2 (RNA binding motif single stranded interacting protein 2)
- RDH11 (retinol dehydrogenase 11)
- TPRA1 (transmembrane protein adipocyte associated 1)
- ZMPSTE24 (zinc metallopeptidase STE24)
